EPPK1 (epiplakin 1)
Signalling relations curated in SPIKE. Organism: Homo sapiens.

Interacts with: IKBKG (Y2H) [PMID 14743216, 17145710]; GSTK1 (Y2H) [PMID 17145710, 17353931]; SPHKAP (IP) [PMID 17353931]; PRIM1 [PMID 14743216]; CROT [PMID 14743216]; GRB2 (Y2H) [PMID 12577067, 17145710]; ARF6 (Y2H) [PMID 17145710, 17353931]; TSC22D1 (Y2H) [PMID 17145710, 17353931]; GABARAPL2 (Y2H) [PMID 17145710, 17353931]; PHB2 (Y2H) [PMID 17145710, 17353931]; PTP4A3 (Y2H) [PMID 17145710, 17353931]; SIL1 (IP) [PMID 17353931]; MAP3K3 (Y2H) [PMID 14743216, 17145710]; MAP3K1 (Y2H) [PMID 14743216, 17145710]; NME2 (Y2H) [PMID 17145710, 17353931]; NFKB2 (Y2H) [PMID 14743216, 17145710]; CFLAR (Y2H) [PMID 17145710, 17353931]; TNFRSF1B (Y2H) [PMID 14743216, 17145710]; TNFRSF1A (Y2H) [PMID 14743216, 17145710]; TRAF6 (Y2H) [PMID 17145710, 17353931]; WRAP73 (Y2H) [PMID 17145710]; TRDMT1 (Y2H) [PMID 17145710, 17353931]; PINX1 (IP) [PMID 17353931]; MAP3K8 (Y2H) [PMID 17145710]